2 leukotriene A4 + O2 + 2 H2O = 2 lipoxin A4
Rhea reaction RHEA:48584

Participants:
- 2 x leukotriene A4 [leukotriene A4(1−)]: CHEBI:57463; formula C20H29O3, charge -1; SMILES CCCCC/C=C\C/C=C\C=C\C=C\[C@@H]1O[C@H]1CCCC(=O)[O-]
- 2 x H2O [water]: CHEBI:15377; formula H2O, charge 0; SMILES O
- O2 [dioxygen]: CHEBI:15379; formula O2, charge 0; SMILES O=O
- 2 x lipoxin A4 [lipoxin A4(1−)]: CHEBI:67026; formula C20H31O5, charge -1; SMILES CCCCC[C@H](O)/C=C/C=C\C=C\C=C\[C@@H](O)[C@@H](O)CCCC(=O)[O-]
Reaction SMILES (left to right): CCCCC/C=C\C/C=C\C=C\C=C\[C@@H]1O[C@H]1CCCC(=O)[O-].CCCCC/C=C\C/C=C\C=C\C=C\[C@@H]1O[C@H]1CCCC(=O)[O-].O=O.[H]O[H].[H]O[H]>>CCCCC[C@H](O)/C=C/C=C\C=C\C=C\[C@@H](O)[C@@H](O)CCCC(=O)[O-].CCCCC[C@H](O)/C=C/C=C\C=C\C=C\[C@@H](O)[C@@H](O)CCCC(=O)[O-]
Status: approved, chemically balanced.
Cross-references: Reactome R-HSA-2161775.6

Enzymes curated in Swiss-Prot (3 proteins, 3 organisms):
- Homo sapiens (Human): ALOX12, Polyunsaturated fatty acid lipoxygenase ALOX12 (P18054; physiological direction left-to-right; experimental; PMID:1851637, PMID:8250832)
- Rattus norvegicus (Rat): Alox12, Polyunsaturated fatty acid lipoxygenase ALOX12 (F1LQ70; experimental; PMID:23382512)
- Mus musculus (Mouse): Alox12, Polyunsaturated fatty acid lipoxygenase ALOX12 (P39655; by similarity)

Literature: PMID:8250832, PMID:1851637
